rhizobactin 1021 biosynthesis (MetaCyc pathway; reactions matched in BKMS-react)

1. L-2,4-diaminobutanoate + 2-oxoglutarate = L-aspartate 4-semialdehyde + L-glutamate
   enzyme: diaminobutyrate-pyruvate transaminase (EC 2.6.1.46); diaminobutyrate-2-oxoglutarate transaminase (EC 2.6.1.76); diaminobutyrate decarboxylase (EC 4.1.1.86)
   note: Ectoine biosynthesis reaction step1, EctB; natural substrates
   ids: KEGG R06977; MetaCyc R101-RXN; SABIO-RK 7483; BRENDA BR29484
2. L-2,4-diaminobutanoate = propane-1,3-diamine + CO2
   enzyme: ornithine decarboxylase (EC 4.1.1.17) [Homo sapiens ODC1; Mus musculus Odc1; Saccharomyces cerevisiae S288C SPE1; Escherichia coli K-12 speC, speF]; lysine decarboxylase (EC 4.1.1.18) [Escherichia coli K-12 ldcC, cadA]; diaminobutyrate decarboxylase (EC 4.1.1.86)
   note: natural substrates
   ids: KEGG R07650; MetaCyc 4.1.1.86-RXN; SABIO-RK 15693; BRENDA BR48691,BS453453
3. propane-1,3-diamine + dioxygen + NADPH = N-(3-aminopropyl)hydroxylamine + H2O + NADP+
   enzyme:  (EC 1.14.13.M65)
   note: natural substrates
   ids: MetaCyc RXN-682
4. acetyl-CoA + N-(3-aminopropyl)hydroxylamine = N-(3-aminopropyl)-N-hydroxyacetamide + coenzyme A
   enzyme:  (EC 2.3.1.M54)
   note: natural substrates
   ids: MetaCyc RXN-683
5. N-(3-aminopropyl)-N-hydroxyacetamide + citrate + ATP = (citryl)-N-(3-aminopropyl)-N-hydroxyacetamide + AMP + diphosphate + H+
   enzyme:  (EC 6.3.2)
   note: natural substrates
   ids: MetaCyc RXN-684
6. schizokinen + octanoate + H+ = rhizobactin 1021 + H2O
   enzyme: no enzyme assigned
   note: natural substrates
   ids: MetaCyc RXN-685
7. N-(3-aminopropyl)-N-hydroxyacetamide + (citryl)-N-(3-aminopropyl)-N-hydroxyacetamide + ATP = schizokinen + AMP + diphosphate + H+
   enzyme:  (EC 6.3.2)
   note: natural substrates
   ids: MetaCyc RXN-19518
Gene names in square brackets are Swiss-Prot proteins with that EC number.